# O-antigen biosynthesis locus of Franconibacter pulveris (PUL0172)

Experimentally studied polysaccharide utilization locus (dbCAN-PUL).
Substrate: O-antigen
Direction: biosynthesis
Organism: Franconibacter pulveris
Genome: KX156850.1 , 117-12928
Loci: rmlB-rmlA-rmlD-rmlC-orf5-wzm-wzt-orf8-orf9
Evidence: gene deletion mutant and growth assay, NMR, sugar utilization assay
PMID: 27166227
CAZyme families: GT2,GT2
Paper: O antigen of FranconibacterpulverisG3872 (O1) is a 4-deoxy-d-arabino-hexose-containing polysaccharide synthesized by the ABC-transporter-dependent pathway. 27166227, Microbiology (Reading). 2016 Jul;162(7):1103-1113. doi: 10.1099/mic.0.000307. Epub 2016 May 10.

Franconibacter (Enterobacter, Cronobacter) pulveris bacteria share several typical characteristics with, and hence pose a challenge for the detection of, Cronobacter sakazakii, an emerging opportunistic pathogen, which can cause severe infections in neonates. A structurally variable O-specific polysaccharide (OPS) called O antigen provides the major basis for the typing of Gram-negative bacteria. We investigated the structure and genetics of the O antigen of F. pulveris G3872 (designated O1). An OPS was isolated by mild alkaline degradation of the LPS, whereas the same polysaccharide and its oligosaccharide fragments were obtained by mild acid degradation. Studies by sugar analysis and NMR spectroscopy showed that the OPS contained d-ribose, l-rhamnose (l-Rha) and a rarely occurring monosaccharide 4-deoxy-d-arabino-hexose, and the OPS structure was established. The O-antigen gene cluster of F. pulveris G3872 between JUMPStart and gnd genes includes putative genes for glycosyltransferases, ATP-binding cassette (ABC)-transporter genes wzm and wzt, and genes for the synthesis of l-Rha, but no genes for the synthesis of 4-deoxy-d-arabino-hexose. A mutation test with the wzm gene confirmed that the OPS is synthesized and exported by the ABC-transporter-dependent pathway. A trifunctional transferase was suggested to catalyse formation of two glycosidic linkages and add a methyl group to the non-reducing end of the OPS to terminate the chain elongation. A carbohydrate-binding module that presumably recognizes the terminal methyl-modified monosaccharide was found at the C-terminus of Wzt. Primers specific for F. pulveris G3872 were designed based on the wzm gene, which has potential to be used for identification and detection of the O1 serogroup.

Genes in order:

rmlB, 118-1182 (+)
rmlA, 1193-2065 (+)
rmlD, 2090-2980 (+)
rmlC, 2985-3533 (+)
rhamnosyltransferase, 3541-4461 (+): CAZyme, GT2_Glycos_transf_2 + GT2
wzm, 4495-5325 (+): transporter, TC 3.A.1.103.6
wzt, 5315-6670 (+): transporter, TC 4.D.1.3.4
wzt, 6702-11105 (+)
hydrolase, 11111-12928 (+)